MNXR198702: D sorbitol reductase

Reaction: D-glucose (MNXM1364061) + H(+) (MNXM1) + NADPH (MNXM738702) = NADP(+) (MNXM5) + D-sorbitol (MNXM736685)
Mass and charge balanced.
EC numbers: 1.1.1; 1.1.1.10 (L-xylulose reductase); 1.1.1.19 (glucuronate reductase); 1.1.1.2 (alcohol dehydrogenase (NADP(+))); 1.1.1.21 (aldose reductase); 1.1.1.72 (glycerol dehydrogenase (NADP(+)))

The same reaction in each source database:
- BiGG SBTR (D sorbitol reductase): Nicotinamide adenine dinucleotide phosphate + D-Sorbitol = D-Glucose + H+ + Nicotinamide adenine dinucleotide phosphate - reduced
- Rhea 59924: D-sorbitol + NADP(+) = D-glucose + NADPH + H(+)
- SABIO-RK 7816: H+ + NADPH + D-Glucose = NADP+ + D-Sorbitol
- ModelSEED rxn01310 (D-Glucitol:NADP+ 1-oxidoreductase; D-sorbitol reductase; R01787; alpha-D-Glucose:NADP+ 1-oxidoreductase): NADP + Sorbitol = NADPH + D-Glucose + H+
- ModelSEED rxn30433 (D-sorbitol reductase; D-Glucitol:NADP+ 1-oxidoreductase; SBTR; alpha-D-Glucose:NADP+ 1-oxidoreductase): NADPH + D-Glucose + H+ = NADP + Sorbitol
- VMH AGOR: Nicotinamide adenine dinucleotide phosphate + D-glucitol => Nicotinamide adenine dinucleotide phosphate - reduced + h + D-glucose
- VMH SBTR: h + Nicotinamide adenine dinucleotide phosphate - reduced + D-glucose => Nicotinamide adenine dinucleotide phosphate + D-glucitol
